TPD52L1 (Homo sapiens): relations recorded in Comparative Toxicogenomics Database
Pathway Commons computed the links between genes from records about chemicals. Many just mean that two genes share a chemical or a treatment in the cited papers.

TPD52L1 has its expression controlled by NOG [PMID 27188386].
TPD52L1 is affected by (-)-epigallocatechin 3-gallate [PMID 22079256]; 17beta-estradiol [PMID 15757668, 19167446, 19619570, 20660070, 21185374, 22574217 and 2 more]; 2,3,7,8-tetrachlorodibenzodioxine [PMID 19619570]; 4-hydroxyphenyl retinamide [PMID 16671099, 28973697]; 5-aza-2'-deoxycytidine [PMID 23300844]; Dasatinib [PMID 20579391]; Enterolactone [PMID 19167446]; Lactic Acid [PMID 30851411]; N(alpha)-methyl-L-tryptophan [PMID 31054353]; Resveratrol [PMID 19167446]; afimoxifene [PMID 21233418]; all-trans-retinoic acid [PMID 21934132, 23830798]; belinostat [PMID 26272509, 27188386]; benzo[a]pyrene [PMID 27901495]; bisphenol A [PMID 27685785]; butan-1-ol [PMID 29432896]; cadmium atom [PMID 23369406]; cadmium dichloride [PMID 25596134]; calcitriol [PMID 21592394, 26485663]; cidofovir anhydrous [PMID 25596134]; cisplatin [PMID 23300844]; clodronic acid [PMID 25596134]; copper(II) sulfate [PMID 19549813]; coumarin [PMID 35688186]; coumestrol [PMID 19167446].
TPD52L1 is affected by cyclosporin A [PMID 20106945, 25596134, 27989131]; daidzein [PMID 15757668]; desferrioxamine B [PMID 19515424]; dioxygen [PMID 25596134]; dorsomorphin [PMID 27188386]; entinostat [PMID 26272509, 27188386]; estrogen [PMID 21233418]; ethanol [PMID 29432896]; ferric ammonium citrate [PMID 19515424]; genistein [PMID 15757668]; glycidyl methacrylate [PMID 36641056]; ibuprofen [PMID 25596134]; indometacin [PMID 16984733]; isobutanol [PMID 29432896]; isotretinoin [PMID 20436886]; lead(0) [PMID 28903495]; lithium chloride [PMID 23527032]; mercury dibromide [PMID 26272509, 27188386]; methylmercury chloride [PMID 28001369]; nickel atom [PMID 24768652]; p-chloromercuribenzoic acid [PMID 26272509, 27188386]; panobinostat [PMID 26272509, 27188386]; paracetamol [PMID 22230336, 26690555, 33387578]; perfluorohexanesulfonic acid [PMID 25812627, 37995155]; perfluorononanoic acid [PMID 32588087].
TPD52L1 is affected by perfluorooctanoic acid [PMID 25812627]; phenylmercury acetate [PMID 26272509, 27188386]; potassium chromate [PMID 22079256]; progesterone [PMID 20660070, 21540246, 22238285]; silicon dioxide [PMID 25895662]; sodium arsenite [PMID 22714537, 29361514]; succimer [PMID 26378955]; sunitinib [PMID 31533062]; tert-butyl hydroperoxide [PMID 15336504]; testosterone [PMID 21592394, 33359661]; testosterone enanthate [PMID 17440010]; trichostatin A [PMID 24935251, 26272509, 27188386]; triclosan [PMID 30510588]; troglitazone [PMID 19140230]; valproic acid [PMID 19136453, 23179753, 24383497, 24935251, 25979313, 26272509 and 2 more]; vorinostat [PMID 26272509, 27188386]; zoledronic acid [PMID 24714768, 25596134].